Subunit: GABRG2
Organism: Homo sapiens

Complexes listed under this subunit:
GABRG2, GABRA5 x4 [PDB; PDB:8bhg]
GABRG2, LHFPL4, NLGN2 [PDB; PDB:9fan, PDB:9far]
GABRG2, GABRB3 x4, LHFPL4, NLGN2 [PDB; PDB:9fav, PDB:9fax, PDB:9fau, PDB:9faw]
GABRA1 x2, GABRG2, GABRB3 x2, LHFPL4, NLGN2 [PDB; PDB:9faq, PDB:9fam, PDB:9fap, PDB:9fak, PDB:9fat]
GABA-A receptor, alpha3-beta2-gamma2: GABRG2, GABRA3 x2, GABRB2 x2 [ComplexPortal; PMID 34417930, 14755292, 35005623]
GABA-A (a6-b1-g2) receptor: GABRB1 x2, GABRG2, GABRA6 x2 [ComplexPortal, SIGNOR; PMID 35355020, 9014148, 14755292, 18790874]
GABA-A (a1-b1-g2) receptor: GABRA1 x2, GABRB1 x2, GABRG2 [ComplexPortal, SIGNOR; PMID 35355020, 34417930, 14755292, 29950725]
GABA-A (a3-b1-g2) receptor: GABRB1 x2, GABRG2, GABRA3 x2 [ComplexPortal, SIGNOR; PMID 34417930, 14755292, 18790874, 35005623]
GABA-A receptor, beta3-gamma2 complex: GABRG2 x2, GABRB3 x3 [ComplexPortal, PDB; PMID 35355020, 14755292; PDB:7QNB, PDB:7qnb]
GABA-A receptor, alpha5-beta2-gamma2: GABRG2, GABRA5 x2, GABRB2 x2 [ComplexPortal; PMID 30607899, 28232865, 14755292, 37892178]
GABA-A_a2b3g2S_complex: GABRG2, GABRB3 x2, GABRA2 x2 [CellChatDB, CellPhoneDB, ComplexPortal; PMID 34417930, 14755292, 18790874]
GABA-A_a6b3g2S_complex: GABRG2, GABRB3 x2, GABRA6 x2 [CellChatDB, CellPhoneDB, ComplexPortal; PMID 34417930, 14755292, 18790874]
GABA-A (a2-b1-g2) receptor: GABRB1 x2, GABRG2, GABRA2 x2 [ComplexPortal, SIGNOR; PMID 35355020, 29950725, 34417930, 14755292, 18790874]
GABA-A (a5-b1-g2) receptor: GABRB1 x2, GABRG2, GABRA5 x2 [ComplexPortal, SIGNOR; PMID 30607899, 14755292, 28232865, 18790874, 37892178]
GABA-A receptor alpha6-beta2-gamma2: GABRG2, GABRB2 x2, GABRA6 x2 [ComplexPortal; PMID 35355020, 9014148, 30447328, 33234346, 14755292]
GABA-A receptor, alpha4-beta2-gamma2: GABRG2, GABRB2 x2, GABRA4 x2 [ComplexPortal; PMID 35355020, 9014148, 30447328, 33234346, 14755292]
GABA-A receptor, alpha2-beta2-gamma2: GABRG2, GABRA2 x2, GABRB2 x2 [ComplexPortal; PMID 35355020, 29950725, 34417930, 14755292, 18790874]
GABA-A_a3b3g2S_complex: GABRG2, GABRB3 x2, GABRA3 x2 [CellChatDB, CellPhoneDB, ComplexPortal; PMID 34417930, 18790874, 14755292, 20038526]
GABA-A (a4-b1-g2) receptor: GABRB1 x2, GABRG2, GABRA4 x2 [ComplexPortal, SIGNOR; PMID 35355020, 9014148, 30447328, 33234346, 14755292, 18790874]
GABA-A_a5b3g2S_complex: GABRG2, GABRB3 x2, GABRA5 x2 [CellChatDB, CellPhoneDB, ComplexPortal; PMID 34417930, 9804628, 14755292, 18790874, 37892178]
GABA-A_a4b3g2S_complex: GABRG2, GABRB3 x3, GABRA4 [CellChatDB, CellPhoneDB, ComplexPortal, PDB; PMID 35355020, 9014148, 30447328, 33234346, 14755292; PDB:7qna, PDB:7QNA]
GABA-A receptor, alpha1-beta2-beta3-gamma2: GABRA1 x2, GABRG2, GABRB3, GABRB2 [ComplexPortal, PDB; PMID 35933426, 37607940, 34417930, 14755292, 37892178, 32879488, 39843743; PDB:9cxa, PDB:9CXA]
GABA-A receptor, alpha1-beta1-beta2-gamma2: GABRA1, GABRB1 x2, GABRG2, GABRB2 [ComplexPortal, PDB; PMID 35933426, 37607940, 34417930, 14755292, 37892178, 32879488, 39843743; PDB:9CXD, PDB:9cxd]
GABA-A receptor, alpha1-alpha3-beta2-gamma2: GABRA1, GABRG2, GABRA3, GABRB2 x2 [ComplexPortal, PDB; PMID 35933426, 37607940, 34417930, 14755292, 37892178, 32879488, 39843743; PDB:9CTP, PDB:9ctp]
GABA-A receptor, alpha1-alpha2-beta3-gamma2: GABRA1, GABRG2, GABRB3 x2, GABRA2 [ComplexPortal, PDB; PMID 35933426, 37607940, 34417930, 14755292, 37892178, 32879488, 39843743; PDB:9CX7, PDB:9cx7]
GABA-A receptor, alpha1-alpha2-beta2-gamma2: GABRA1, GABRG2, GABRA2, GABRB2 x2 [ComplexPortal, PDB; PMID 35933426, 37607940, 34417930, 14755292, 37892178, 32879488, 39843743; PDB:9crv, PDB:9CT0, PDB:9ct0, PDB:9CRV]
GABA-A receptor, alpha1-alpha2-beta1-beta2-gamma2: GABRA1, GABRB1, GABRG2, GABRA2, GABRB2 [ComplexPortal, PDB; PMID 35933426, 37607940, 34417930, 14755292, 37892178, 32879488, 39843743; PDB:9CXB, PDB:9CTV, PDB:9ctv, PDB:9cxb]
GABA-A_a1b3g2S_complex: GABRA1 x2, GABRG2, GABRB3 x2 [CellChatDB, CellPhoneDB, ComplexPortal, PDB; PMID 18563923, 34417930, 30602789, 14755292, 18790874; PDB:6huo, PDB:9fgh, PDB:6huk, PDB:9fg2, PDB:9fg1, PDB:9ffz, PDB:9fg9, PDB:7QNE]
GABA-A receptor, alpha1-alpha2-beta2-beta3-gamma2: GABRA1, GABRG2, GABRB3, GABRA2, GABRB2 [ComplexPortal, PDB; PMID 35933426, 37607940, 34417930, 14755292, 37892178, 32879488, 39843743; PDB:9cxc, PDB:9CTJ, PDB:9CXC, PDB:9csb, PDB:9ctj, PDB:9CSB]
GABA-A receptor (GABRA1, GABRB2, GABRG2): GABRA1 x2, GABRG2, GABRB2 x2 [CORUM, CellChatDB, CellPhoneDB, Compleat, ComplexPortal, PDB; PMID 11992121, 35933426, 37607940, 34417930, 14755292, 18790874, 37892178, 27493204, 32879488, 39843743; PDB:8dd2, PDB:6D6U, PDB:6x3u, PDB:8sgo, PDB:6x3v, PDB:7t0z, PDB:6X3V, PDB:6X3T]